The enhanced representation of UDP-d-xylose biosynthesis pathway in prototype P
Enhancing a Pathway-Genome Database (PGDB) to capture subcellular localization of metabolites and enzymes: the nucleotide-sugar biosynthetic pathways of Populus trichocarpa. Ambarish Nag, et al. Database (Oxford). 2012;2012:bas013. PMC3316911, F3

The enhanced representation of UDP-d-xylose biosynthesis pathway in prototype P. trichocarpa PGDB. In this representation the sub-cellular localization of each metabolite in the pathway is specified by a two-letter prefix (). Note that shows 12 genes annotated as UDP-glucose dehydrogenases and 9 genes annotated as UDP-glucuronate decarboxylase. Manual curation yields only four UDP-glucose dehydrogenase enzymes and six UDP-glucuronate decarboxylase enzymes in Populus. Also note that genes encoding Golgi-localized membrane-bound UDP-glucuronic acid decarboxylase (UXS) can now be distinguished from the same enzyme activity residing in the cytosol.
